P4HA1 (prolyl 4-hydroxylase, alpha polypeptide I)
Signalling relations curated in SPIKE. Organism: Homo sapiens.

- Member of: Prolyl 4 hydroxylase (complex)